linoleate biosynthesis III (cyanobacteria)

1 reaction in ModelSEED biochemistry, ordered through shared intermediates.

1. unnamed reaction (rxn48066): O2 + 2 H+ + 2 Reduced-ferredoxins + 1-Oleoyl-L-Phosphatidate <=> 2 H2O + 2 Oxidized-ferredoxins + 1-Linoleoyl-L-Phosphatidate

Classes: Linoleate Biosynthesis; Polyunsaturated Fatty Acid Biosynthesis; Unsaturated Fatty Acid Biosynthesis; Fatty Acid Biosynthesis; Fatty Acid and Lipid Biosynthesis

Contained in: superpathway of stearidonate biosynthesis (cyanobacteria)